Candidate Homo sapiens genes, from OCR of the figure and alias matching: CP, CPM, MAL

Caption: Illustration of fluxes in central carbon metabolism for metabolic phases II and III along the protein/ tradeoff. bna572 was simulated with flux projections into the lumped network. Arrows denote the direction of flux (not reaction directionality). Lumping of metabolites is indicated by indices c, p, m, and x. For example, F6P/G6Pcp unifies the metabolites Fru-6- and Gly-6- in cytosol (c) and plastid (p). Two major ways Gln can be transformed into oxaloacetate/malate are highlighted in gray. PPP, reactions of the pentose phosphate pathway; Protc, protein. For further abbreviations, see legend.
Paper: Predictive Modeling of Biomass Component Tradeoffs in Brassica napus Developing Oilseeds Based on in Silico Manipulation of Storage Metabolism. Jörg Schwender, et al. Plant Physiol. 2012 Nov;160(3):1218-1236. PMC3490581, Figure 4
Pathway figure: Illustration of fluxes in central carbon metabolism for metabolic phases II and III along the protein/ tradeoff
